Possible Homo sapiens genes, matched automatically to the figure's text: MB, CISH, CGA, FSHB

Caption: Synthetic pathway of phenylpropanoid compounds. Note: Pathway Projector provides an integrated pathway map that is based upon the KEGG Atlas. Red boxes are KEGG enzymes coded at high enrichment
Paper: Proteomic analysis of the response of Funnelifor mismosseae/Medicago sativa to atrazine stress. Xin Sui, et al. BMC Plant Biol. 2018;18:289. PMC6247736, F8
Pathway figure: Synthetic pathway of phenylpropanoid compounds
